Lipoprotein biosynthesis (signal peptide cleavage) in Staphylococcus aureus (strain MRSA252)

Class: Protein modification

Member: Lipoprotein signal peptidase, gene lspA (SAR1172), UniProt Q6GHN9, EC 3.4.23.36
  Release of signal peptides from bacterial membrane prolipoproteins. Hydrolyzes -Xaa-Yaa-Zaa-|-(S,diacylglyceryl)Cys-, in which Xaa is hydrophobic (preferably Leu), and Yaa (Ala or Ser) and Zaa (Gly or Ala) have small, neutral side chains.
  Location: Cell membrane; Multi-pass membrane protein
  Evidence for the pathway: by sequence model
